OptFlux repository model iTZ479: Purine Metabolism
Organism: Thermotoga maritima MSB8
32 reactions and 13 genes.

- AMP + ATP <=> 2 ADP in the cytoplasm. adenylate kinase (EC 2.7.4.3), encoded by TM_1479.
- AMP + GTP <=> ADP + GDP in the cytoplasm. adentylate kinase (GTP) (EC 2.7.4.10, 2.7.4.4), encoded by TM_1689.
- AMP + H2O => Adenosine + Phosphate in the cytoplasm. 5'-nucleotidase (AMP) (EC 3.1.3.5), encoded by TM_1662 or TM_1878.
- Adenosine + Phosphate <=> Adenine + alpha-D-Ribose 1-phosphate in the cytoplasm. purine-nucleoside phosphorylase (Adenosine) (EC 2.4.2.1), encoded by TM_1737 or TM_1596.
- Adenine + 5-Phospho-alpha-D-ribose 1-diphosphate => AMP + Diphosphate in the cytoplasm. adenine phosphoribosyltransferase (EC 2.4.2.7, 2.4.2.8), encoded by TM_1384.
- Deoxyadenosine + Phosphate <=> 2-Deoxy-D-ribose 1-phosphate + Adenine in the cytoplasm. purine-nucleoside phosphorylase (Deoxyadenosine) (EC 2.4.2.1), encoded by TM_1737 or TM_1596.
- Deoxyguanosine + Phosphate <=> 2-Deoxy-D-ribose 1-phosphate + Guanine in the cytoplasm. purine-nucleoside phosphorylase (Deoxyguanosine) (EC 2.4.2.1, 2.4.2.4), encoded by TM_1737 or TM_1596.
- Guanine + 5-Phospho-alpha-D-ribose 1-diphosphate => GMP + Diphosphate in the cytoplasm. guanine phosphoribosyltransferase (EC 2.4.2.22, 2.4.2.7, 2.4.2.8), encoded by TM_1384.
- ATP + GMP <=> ADP + GDP in the cytoplasm. guanylate kinase (GMP:ATP) (EC 2.7.4.8), encoded by TM_1689.
- GMP + H2O => Guanosine + Phosphate in the cytoplasm. 5'-nucleotidase (GMP) (EC 3.1.3.5), encoded by TM_1662 or TM_1878.
- Guanosine + Phosphate <=> Guanine + alpha-D-Ribose 1-phosphate in the cytoplasm. purine-nucleoside phosphorylase (Guanosine) (EC 2.4.2.1, 2.4.2.15), encoded by TM_1737 or TM_1596.
- Inosine + Phosphate <=> Hypoxanthine + alpha-D-Ribose 1-phosphate in the cytoplasm. purine-nucleoside phosphorylase (Inosine) (EC 2.4.2.1, 2.4.2.15), encoded by TM_1737 or TM_1596.
- Hypoxanthine + 5-Phospho-alpha-D-ribose 1-diphosphate => IMP + Diphosphate in the cytoplasm. hypoxanthine phosphoribosyltransferase (Hypoxanthine) (EC 2.4.2.8), encoded by TM_0206.
- H2O + IMP + NAD+ => H+ + NADH + Xanthosine 5'-phosphate in the cytoplasm. IMP dehydrogenase (EC 1.1.1.205), encoded by TM_1347.
- ATP + L-Glutamine + H2O + Xanthosine 5'-phosphate => AMP + L-Glutamate + GMP + 2 H+ + Diphosphate in the cytoplasm. GMP synthase (EC 6.3.5.2), encoded by TM_1820.
- H2O + Xanthosine 5'-phosphate => Phosphate + Xanthosine in the cytoplasm. 5'-nucleotidase (XMP) (EC 3.1.3.5), encoded by TM_1662 or TM_1878.
- H2O + IMP => Inosine + Phosphate in the cytoplasm. 5'-nucleotidase (IMP) (EC 3.1.3.5, 3.1.3.99), encoded by TM_1662 or TM_1878.
- GTP + H2O => GMP + H+ + Diphosphate in the cytoplasm. Nucleoside triphosphate pyrophosphorylase (gtp) (EC 3.6.1.-, 3.6.1.8, 3.6.1.9), encoded by TM_0913.
- ATP + H2O => AMP + H+ + Diphosphate in the cytoplasm. Nucleoside triphosphate pyrophosphorylase (atp) (EC 3.6.1.8, 3.6.1.9), encoded by TM_0913.
- ADP + Reduced thioredoxin => dADP + H2O + Oxidized thioredoxin in the cytoplasm. ribonucleoside-diphosphate reductase (ADP) (EC 1.17.4.1), encoded by TM_0118.
- ATP + dADP <=> ADP + dATP in the cytoplasm. nucleoside-diphosphate kinase (ATP:dADP) (EC 2.7.4.6), no gene assigned.
- dATP + H2O => dAMP + H+ + Diphosphate in the cytoplasm. Nucleoside triphosphate pyrophosphorylase (datp) (EC 3.6.1.19, 3.6.1.9), encoded by TM_0913.
- dAMP + H2O => Deoxyadenosine + Phosphate in the cytoplasm. 5'-nucleotidase (dAMP) (EC 3.1.3.5, 3.1.3.89), encoded by TM_1662.
- GDP + Reduced thioredoxin => dGDP + H2O + Oxidized thioredoxin in the cytoplasm. ribonucleoside-diphosphate reductase (GDP) (EC 1.17.4.1), encoded by TM_0118.
- ATP + dGDP <=> ADP + dGTP in the cytoplasm. nucleoside-diphosphate kinase (ATP:dGDP) (EC 2.7.4.6), no gene assigned.
- dGTP + H2O => dGMP + H+ + Diphosphate in the cytoplasm. Nucleoside triphosphate pyrophosphorylase (dgtp) (EC 3.6.1.-, 3.6.1.19, 3.6.1.9), encoded by TM_0913.
- dGMP + H2O => Deoxyguanosine + Phosphate in the cytoplasm. 5'-nucleotidase (dGMP) (EC 3.1.3.5, 3.1.3.89), encoded by TM_1662.
- CDP + Reduced thioredoxin => dCDP + H2O + Oxidized thioredoxin in the cytoplasm. ribonucleoside-diphosphate reductase (CDP) (EC 1.17.4.1), encoded by TM_0118.
- Reduced thioredoxin + UDP => dUDP + H2O + Oxidized thioredoxin in the cytoplasm. ribonucleoside-diphosphate reductase (UDP) (EC 1.17.4.1), encoded by TM_0118.
- ATP + Reduced thioredoxin => dATP + H2O + Oxidized thioredoxin in the cytoplasm. ribonucleoside-triphosphate reductase (ATP) (EC 1.17.4.2), encoded by TM_0385.
- GTP + Reduced thioredoxin => dGTP + H2O + Oxidized thioredoxin in the cytoplasm. ribonucleoside-triphosphate reductase (GTP) (EC 1.17.4.2), encoded by TM_0385.
- 5-Phospho-alpha-D-ribose 1-diphosphate + Xanthine => Diphosphate + Xanthosine 5'-phosphate in the cytoplasm. xanthine phosphoribosyltransferase (EC 2.4.2.22, 2.4.2.8), encoded by TM_0206.

Genes: TM_1479, TM_1689, TM_1384, TM_1820, TM_0206, TM_1347, TM_1662, TM_1878, TM_0913, TM_1737, TM_1596, TM_0118, TM_0385